Regulated entity: 2'-deoxyadenosine 5'-monophosphate(2-)
Type: small molecule
Organism: Homo sapiens
Identifier: CHEBI:58245

Curated causal relations that act on it:
1. DCK (Deoxycytidine kinase) up-regulates the quantity of 2'-deoxyadenosine 5'-monophosphate(2-) (small molecule) by chemical modification.
  Evidence (PMID 20637175): Human deoxycytidine kinase (dCK4; EC 2.7.1.74) catalyzes the phosphorylation of 2′-deoxycytidine (dCyd), 2′-deoxyadenosine and 2′-deoxyguanosine to their corresponding monophosphate forms, using ATP or UTP as phosphoryl donors. This reaction is the first and rate-limiting step of the deoxyribonucleoside salvage pathway, which provides deoxynucleoside triphosphates for DNA replication and repair as an alternative to de novo nucleotide synthesis
2. DGUOK (Deoxyguanosine kinase, mitochondrial) up-regulates the quantity of 2'-deoxyadenosine 5'-monophosphate(2-) (small molecule) by chemical modification.
  Evidence (PMID 17073823; Homo sapiens): DGUOK [dG (deoxyguanosine) kinase] is one of the two mitochondrial deoxynucleoside salvage pathway enzymes involved in precursor synthesis for mtDNA (mitochondrial DNA) replication. DGUOK is responsible for the initial rate-limiting phosphorylation of the purine deoxynucleosides, using a nucleoside triphosphate as phosphate donor.
3. 2'-deoxyadenosine (small molecule) up-regulates the quantity of 2'-deoxyadenosine 5'-monophosphate(2-) (small molecule) as its precursor.
  Evidence (PMID 20637175; Homo sapiens): Human deoxycytidine kinase (dCK4; EC 2.7.1.74) catalyzes the phosphorylation of 2′-deoxycytidine (dCyd), 2′-deoxyadenosine and 2′-deoxyguanosine to their corresponding monophosphate forms, using ATP or UTP as phosphoryl donors. This reaction is the first and rate-limiting step of the deoxyribonucleoside salvage pathway, which provides deoxynucleoside triphosphates for DNA replication and repair as an alternative to de novo nucleotide synthesis